# Transferred to 1.5.8.1
EC 1.5.99.10
Class: Oxidoreductases > Acting on the CH-NH group of donors > With unknown physiological acceptors

## Comment
Transferred entry: dimethylamine dehydrogenase. Now EC 1.5.8.1, dimethylamine dehydrogenase

## History
EC 1.5.99.10 created 1999, deleted 2002
